Pathway: glycerophospholipid metabolism
Organism: Streptococcus pneumoniae (strain JJA)

Class: Membrane lipid metabolism

Member: Glycerol-3-phosphate dehydrogenase [NAD(P)+], gene gpsA (SPJ_2112), UniProt C1CH20, EC 1.1.1.94
  dihydroxyacetone phosphate + NADH + H(+) => sn-glycerol 3-phosphate + NAD(+) [RHEA:11092]
  dihydroxyacetone phosphate + NADPH + H(+) => sn-glycerol 3-phosphate + NADP(+) [RHEA:11096]
  Location: Cytoplasm
  Function: Catalyzes the reduction of the glycolytic intermediate dihydroxyacetone phosphate (DHAP) to sn-glycerol 3-phosphate (G3P), the key precursor for phospholipid synthesis.
  Evidence for the pathway: by sequence model
